Relations of Homo sapiens pyruvate in Recon X, through Pathway Commons
These relations were computed from reaction records, so a cited paper may support only one of the underlying steps.

pyruvate is produced from (3S)-citramalyl-CoA(5-) [PMID 13783048]; (R)-lactate [PMID 11955284, 12127981]; (S)-lactate [PMID 1996957, 2440048, 3435492, 7449128, 9927705, 11276087 and 8 more]; (S)-malate(2-) [PMID 1935931, 1993674, 7757881, 7818469, 12121650, 12962632 and 9 more]; 2-aminoacrylic acid [PMID 500639]; 2-methyl-3-oxopropanoate [PMID 5773299]; 2-oxoglutarate(2-) [PMID 454616, 1931970, 2088925, 9119391, 11863375, 15663181 and 1 more]; 3-mercaptopyruvate [PMID 851908, 1953758, 4828222]; 3-sulfinylpyruvic acid [PMID 3346220]; 4-hydroxy-2-oxoglutarate(2-) [PMID 9783918, 12660328, 14193832, 15849464, 21998747]; ADP; CDP(3-) [PMID 1009117, 7154942]; D-alanine [PMID 9153402]; L-alanine [PMID 454616, 1703535, 2088925, 5773299, 9038835, 9783918 and 3 more]; L-cysteine [PMID 629532, 10212249]; L-cystine [PMID 15189131]; L-serine [PMID 4433562]; N-acetylneuraminate [PMID 16147865, 22692205]; Oxaloacetate; Salsolinol 1-carboxylate [PMID 8891914, 10556560]; UDP(3-) [PMID 1009117, 7154942]; dADP(3-) [PMID 1009117, 7154942]; dGDP(3-) [PMID 1009117, 7154942]; dTDP(3-) [PMID 8967971, 10585400]; glyoxylate [PMID 1703535, 2158891, 9038835, 9783918, 15240345, 20018850].
pyruvate is produced from hydrogen cyanide [PMID 3526995, 4828222, 10506943, 12871026, 18872649, 19625201 and 6 more]; hydrogensulfite [PMID 851908, 1953758, 18855522, 19605461, 20191298, 21527544 and 2 more]; mesaconyl-CoA [PMID 13783048]; methylglyoxal [PMID 6014, 20958, 4383524, 4391087, 7107625, 7107626 and 3 more]; phosphoenolpyruvate [PMID 1009117, 7154942, 8967971, 10585400].
pyruvate is used to produce (R)-lactate [PMID 11955284, 12127981]; (S)-lactate [PMID 1996957, 2440048, 3435492, 7449128, 9927705, 11276087 and 8 more]; 2-methyl-3-oxopropanoate [PMID 5773299, 20018850]; 2-oxoglutaramate [PMID 1296212, 3003500, 4762917, 4797019, 4822504, 5059882 and 1 more]; 2-oxoglutarate(2-) [PMID 454616, 1931970, 2088925, 9119391, 11863375, 15663181 and 1 more]; 3-hydroxypyruvate [PMID 6469715, 9783918, 10347152, 10960483]; 4-hydroxy-2-oxoglutarate(2-) [PMID 9783918, 12660328, 14193832, 15849464]; L-alanine [PMID 454616, 1296212, 2088925, 3003500, 4762917, 4797019 and 10 more]; L-cysteine [PMID 629532, 10212249]; N-acetylneuraminate; Oxaloacetate [PMID 6548474]; S(6)-acetyldihydrolipoamide [PMID 2323578, 2748588, 18032470]; Salsolinol 1-carboxylate [PMID 8891914, 10556560]; acetyl-CoA(4-) [PMID 12372595, 16436377]; dTDP(3-) [PMID 8967971, 10585400]; methylglyoxal [PMID 6014, 20958, 4383524, 4391087, 7107625, 7107626 and 3 more]; phosphoenolpyruvate [PMID 8967971, 10585400].
pyruvate reacts with (R)-3-aminoisobutyric acid [PMID 5773299]; L-glutamate(1-) [PMID 454616, 1931970, 2088925, 9119391, 11863375, 15663181 and 1 more]; L-glutamine [PMID 1296212, 3003500, 4762917, 4797019, 4822504, 5059882 and 1 more]; L-serine [PMID 6469715, 9783918, 10347152, 10960483]; aldehydo-N-acetyl-D-mannosamine; ammonium [PMID 629532, 10212249]; coenzyme A(4-) [PMID 12372595, 16436377]; dTTP(4-) [PMID 8967971, 10585400]; dopaminium(1+) [PMID 8891914, 10556560]; glyoxylate [PMID 9783918, 12660328, 14193832, 15849464]; hydrogencarbonate [PMID 4826475, 6548474, 9585002, 10229653, 12437512, 18613815 and 3 more]; hydrosulfide [PMID 629532, 10212249]; lipoamide [PMID 2323578, 2748588, 18032470].